APCDD1
Organism: Homo sapiens
Protein name: Protein APCDD1

Ligands in cell-cell communication lists:
- WNT3A (Protein Wnt-3a): listed by Baccin 2019 (via LIANA), CellTalkDB, Cellinker (via LIANA), EMBRACE (via LIANA), LIANA consensus, LRdb, NicheNet v2, OmniPath ligrecextra, Ramilowski 2015, connectomeDB2020, iTALK; secreted ligand; literature supported; PMID 20393562
- MOG (Myelin-oligodendrocyte glycoprotein): listed by Cellinker (via LIANA)